AMP biosynthesis via salvage pathway in Bacillus anthracis (strain CDC 684 / NRRL 3495)

Class: Purine metabolism

Sub-pathway: AMP from ADP
Step 1 of 1: Adenylate kinase, gene adk (BAMEG_0147), UniProt C3LJA3, EC 2.7.4.3
  AMP + ATP = 2 ADP [RHEA:12973]
  Location: Cytoplasm
  Function: Catalyzes the reversible transfer of the terminal phosphate group between ATP and AMP. Plays an important role in cellular energy homeostasis and in adenine nucleotide metabolism.
  Evidence for the pathway: by sequence model

Sub-pathway: AMP from adenine
Step 1 of 1: Adenine phosphoribosyltransferase, gene apt (BAMEG_4672), UniProt C3L613, EC 2.4.2.7
  AMP + diphosphate = 5-phospho-alpha-D-ribose 1-diphosphate + adenine [RHEA:16609]
  Location: Cytoplasm
  Evidence for the pathway: by sequence model
